Pathway: 1-deoxy-D-xylulose 5-phosphate biosynthesis
Organism: Pseudomonas putida (strain ATCC 47054 / DSM 6125 / CFBP 8728 / NCIMB 11950 / KT2440)

Class: Metabolic intermediate biosynthesis

Sub-pathway: 1-deoxy-D-xylulose 5-phosphate from D-glyceraldehyde 3-phosphate and pyruvate
Step 1 of 1: 1-deoxy-D-xylulose-5-phosphate synthase, gene dxs (PP_0527), UniProt Q88QG7, EC 2.2.1.7
  D-glyceraldehyde 3-phosphate + pyruvate + H(+) = 1-deoxy-D-xylulose 5-phosphate + CO2 [RHEA:12605]
  Cofactors: Mg(2+), thiamine diphosphate
  Function: Catalyzes the acyloin condensation reaction between C atoms 2 and 3 of pyruvate and glyceraldehyde 3-phosphate to yield 1-deoxy-D-xylulose-5-phosphate (DXP).
  Evidence for the pathway: by sequence model
